Caption: Intermediates of TCA measured in the plasma of hypogonadal patients before and after TRT, revealing that this metabolic pathway was still reduced after therapy. All data are shown as mean ± SEM of fold-change relative to the metabolite levels in controls. * p < 0.05, *** p < 0.001.
Paper: Plasma Metabonomics in Insulin-Resistant Hypogonadic Patients Induced by Testosterone Treatment. Lello Zolla, et al. Int J Mol Sci. 2022 Jul;23(14):7754. PMC9324383, F4
Pathway figure: Plasma Metabonomics in Insulin-Resistant Hypogonadic Patients Induced by Testosterone Treatment
